N(7)-methylguanine-tRNA biosynthesis in Geobacillus kaustophilus (strain HTA426)

Class: tRNA modification

Member: tRNA (guanine-N(7)-)-methyltransferase, gene trmB (GK2823), UniProt Q5KW28, EC 2.1.1.33
  guanosine(46) in tRNA + S-adenosyl-L-methionine = N(7)-methylguanosine(46) in tRNA + S-adenosyl-L-homocysteine [RHEA:42708]
  Function: Catalyzes the formation of N(7)-methylguanine at position 46 (m7G46) in tRNA.
  Evidence for the pathway: by sequence model
